Pathway figure: Proposed model of ABA-regulatory and -biosynthesis genes in fig fruit
Paper: The distinct ripening processes in the reproductive and non-reproductive parts of the fig syconium are driven by ABA. Kumar Lama, et al. J Exp Bot. 2019 Jan 1;70(1):115-131. PMC6305202, F8
Candidate Homo sapiens genes, from OCR of the figure and alias matching: ACACA, ACACB

Caption: Proposed model of ABA-regulatory and -biosynthesis genes in fig fruit. (A) ABA interplay with ethylene in fig fruit during ripening. (B) Changes in activity of ABA metabolic pathway genes in the fruit following on-tree exogenous application of ABA, ethephon, NDGA and fluridone. (C) Changes in activity of ethylene-biosynthesis, MADS-box, NAC, and ERF gene in the fruit following on-tree exogenous application of ABA, ethephon, NDGA, fluridone, and 1-MCP (). Downward arrows indicate down-regulated genes in treated fruit compared to untreated controls; upward arrows indicate up-regulated genes. The arrows are color-coded as follows: red, ABA; purple, ethephon; green, NDGA; blue, fluridone; black, 1MCP.
